NEK2
Type: protein
Organism: Homo sapiens
Identifier: P51955
Protein name: Serine/threonine-protein kinase Nek2

Targets:
- NEK2 stabilizes CD274 by phosphorylation at Thr194, Thr210. PMID 34315872
- NEK2 up-regulates the activity of CDC20 by phosphorylation. PMID 20034488
- NEK2 up-regulates the activity of GAS2L1 by phosphorylation at Ser352. PMID 32289147
- NEK2 up-regulates the activity of KIF24 by phosphorylation. PMID 26290419
- NEK2 up-regulates NDC80 by phosphorylation at Ser165. PMID 12386167
- NEK2 up-regulates NEK11 by phosphorylation. PMID 15161910
- NEK2 up-regulates NEK2 by phosphorylation at Thr170, Thr175, Ser171. PMID 17197699
- NEK2 up-regulates SGO1 by phosphorylation at Ser507, Ser14. PMID 17621308
- NEK2 up-regulates the activity of SUFU by phosphorylation. PMID 27297360
- NEK2 stabilizes YAP1 by phosphorylation at Thr143. PMID 35705994
- NEK2 down-regulates the activity of CCDC102B by phosphorylation. PMID 30404835
- NEK2 down-regulates CEP250 by phosphorylation at Ser2392, Ser2394. PMID 24695856
- NEK2 destabilizes CEP68 by phosphorylation. PMID 25704143
- NEK2 down-regulates the activity of CNTROB by phosphorylation. PMID 23291182
- NEK2 down-regulates the quantity of CTNNB1 by phosphorylation at Ser33, Ser37. PMID 30968157
- NEK2 down-regulates the activity of LRRC45 by phosphorylation at Ser661. PMID 24035387
- NEK2 down-regulates the activity of MAD2L1 by phosphorylation. PMID 20034488
- NEK2 down-regulates the activity of NCAPD2 by phosphorylation. PMID 25704143
- NEK2 down-regulates NEK2 by phosphorylation at Ser241, Thr179. PMID 17197699
- NEK2 down-regulates PP1 (protein family) by phosphorylation. PMID 10880350
- NEK2 down-regulates PPP1CC by phosphorylation at Thr318, Thr307. PMID 10880350
- NEK2 down-regulates the activity of SRSF1 by phosphorylation. PMID 24369428
- NEK2 down-regulates TP53 by phosphorylation at Ser315. PMID 30266789